MAP3K14 (Homo sapiens): relations recorded in Comparative Toxicogenomics Database
Gene-to-gene relations here were derived automatically, often by joining two papers through a shared chemical. They need not mean that one gene acts on the other.

MAP3K14 changes the state of NFKB1; NFKBIA [PMID 7479976, 7739562, 7796813, 7878466, 8550590, 8649784 and 110 more]; RELA.
MAP3K14 has its expression controlled by INS [PMID 28628672]; NAT10 [PMID 35877022]; NOG [PMID 27188386]; PPARA [PMID 19710929]; TNF.
MAP3K14 is affected by (-)-epigallocatechin 3-gallate [PMID 12628509]; 1'-acetoxychavicol acetate [PMID 15905586]; 17beta-estradiol [PMID 31614463]; 2-Hydroxy-6-(8,11,14-pentadecatrienyl)benzoic acid [PMID 18349320]; 2-hydroxyethyl methacrylate [PMID 30497689]; 2-palmitoylglycerol [PMID 37199045]; 3-isobutyl-1-methyl-7H-xanthine [PMID 28628672]; CGP 52608 [PMID 28238834]; Copper [PMID 30911355]; Licochalcone B [PMID 33647349]; N(alpha)-methyl-L-tryptophan [PMID 31054353]; N-methyl-4-phenylpyridinium [PMID 12710931]; Resveratrol [PMID 25888808]; SM-164 [PMID 22241084]; Silver [PMID 26014281, 28959546]; Sulfates [PMID 25395096]; Tylophorine [PMID 19284764]; Vanadium [PMID 19000753]; Zinc deficiency [PMID 18593933]; acrylamide [PMID 32763439]; aflatoxin B1 [PMID 27153756]; all-trans-retinoic acid [PMID 23724009]; aristolochic acid A [PMID 33212167]; arsenite(3-) [PMID 10967126]; benzo[a]pyrene [PMID 26238291, 27901495, 30157460].
MAP3K14 is affected by benzo[e]pyrene [PMID 30157460]; bisphenol A [PMID 28628672]; bisphenol F [PMID 28628672]; butanal [PMID 26079696]; cadmium atom [PMID 22562489]; calcitriol [PMID 21592394]; chelator [PMID 30911355]; cisplatin [PMID 27392435]; copper(II) sulfate [PMID 19549813]; cyclosporin A [PMID 20106945, 25562108]; cylindrospermopsin [PMID 24921660]; dexamethasone [PMID 28628672]; diallyl trisulfide [PMID 34995734]; dicrotophos [PMID 28302478]; dieldrin [PMID 31068361]; disodium selenite [PMID 16705456]; dorsomorphin [PMID 27188386]; genistein [PMID 22228119]; indometacin [PMID 28628672]; leflunomide [PMID 28988120]; mangiferin [PMID 26996543]; mercury dibromide [PMID 27188386]; methapyrilene [PMID 30157460]; methotrexate [PMID 21678067]; methylmercury chloride [PMID 28001369].
MAP3K14 is affected by nickel atom [PMID 25583101]; nickel sulfate [PMID 16780908]; o-anisidine [PMID 28089782]; obeticholic acid [PMID 27939613]; ochratoxin A [PMID 30763683]; p-chloromercuribenzoic acid [PMID 27188386]; paracetamol [PMID 18544908, 21420995, 33387578]; perfluorohexanesulfonic acid [PMID 25812627]; perfluorooctane-1-sulfonic acid [PMID 25812627]; perfluorooctanoic acid [PMID 25812627]; phenylmercury acetate [PMID 26272509, 27188386]; phorbol 13-acetate 12-myristate [PMID 10910055]; pirinixic acid [PMID 19710929]; potassium chromate [PMID 22714537]; quercetin [PMID 21632981]; silicon dioxide [PMID 25895662]; simvastatin [PMID 17277159]; sodium arsenite [PMID 10910055]; testosterone [PMID 21592394]; urethane [PMID 28818685]; valproic acid [PMID 25979313, 28001369, 29154799]; zerumbone [PMID 16007145].
MAP3K14 is in a complex with RORA.